2-hydroxyestrone + UDP-alpha-D-glucuronate = 2-hydroxyestrone 3-O-(beta-D-glucuronate) + UDP + H(+)
Rhea reaction RHEA:53048

Participants:
- 2-hydroxyestrone: CHEBI:1156; formula C18H22O3, charge 0; SMILES C[C@]12CC[C@@H]3c4cc(O)c(O)cc4CC[C@H]3[C@@H]1CCC2=O
- UDP-alpha-D-glucuronate [UDP-α-D-glucuronate(3−)]: CHEBI:58052; formula C15H19N2O18P2, charge -3; SMILES O=C([O-])[C@H]1O[C@H](OP(=O)([O-])OP(=O)([O-])OC[C@H]2O[C@@H](n3ccc(=O)[nH]c3=O)[C@H](O)[C@@H]2O)[C@H](O)[C@@H](O)[C@@H]1O
- 2-hydroxyestrone 3-O-(beta-D-glucuronate) [2-hydroxyestrone 3-O-(β-D-glucuronide)(1−)]: CHEBI:136967; formula C24H29O9, charge -1; SMILES C[C@]12CC[C@@H]3c4cc(O)c(O[C@@H]5O[C@H](C(=O)[O-])[C@@H](O)[C@H](O)[C@H]5O)cc4CC[C@H]3[C@@H]1CCC2=O
- UDP [UDP(3−)]: CHEBI:58223; formula C9H11N2O12P2, charge -3; SMILES O=c1ccn([C@@H]2O[C@H](COP(=O)([O-])OP(=O)([O-])[O-])[C@@H](O)[C@H]2O)c(=O)[nH]1
- H(+) [hydron]: CHEBI:15378; formula H, charge 1; SMILES [H+]
Reaction SMILES (left to right): [H][C@@]12CCC3=C(C=C(O)C(O)=C3)[C@@]1([H])CC[C@]1(C)C(=O)CC[C@@]21[H].O=C1C=CN([C@@H]2O[C@H](COP(=O)([O-])OP(=O)([O-])O[C@H]3O[C@H](C(=O)[O-])[C@@H](O)[C@H](O)[C@H]3O)[C@@H](O)[C@H]2O)C(=O)N1>>[H][C@@]12CCC3=C(C=C(O)C(O[C@@H]4O[C@H](C(=O)[O-])[C@@H](O)[C@H](O)[C@H]4O)=C3)[C@@]1([H])CC[C@]1(C)C(=O)CC[C@@]21[H].O=C1C=CN([C@@H]2O[C@H](COP(=O)([O-])OP(=O)([O-])[O-])[C@@H](O)[C@H]2O)C(=O)N1.[H+]
Status: approved, chemically balanced.
Gene Ontology function: GO:0015020 glucuronosyltransferase activity
Specific form of: alcohol glucuronate acceptor + UDP-alpha-D-glucuronate = a beta-D-glucuronoside + UDP + H(+) (RHEA:63692)

Enzymes curated in Swiss-Prot (7 proteins, 3 organisms):
- Homo sapiens (Human): UGT1A9, UDP-glucuronosyltransferase 1A9 (O60656; physiological direction left-to-right; experimental; PMID:15472229); UGT1A1, UDP-glucuronosyltransferase 1A1 (P22309; physiological direction left-to-right; experimental; PMID:15472229); UGT1A8, UDP-glucuronosyltransferase 1A8 (Q9HAW9; physiological direction left-to-right; experimental; PMID:15472229)
- Mus musculus (Mouse): Ugt1a9, UDP-glucuronosyltransferase 1A9 (Q62452; physiological direction left-to-right; by similarity); Ugt1a1, UDP-glucuronosyltransferase 1A1 (Q63886; physiological direction left-to-right; by similarity)
- Rattus norvegicus (Rat): Ugt1a1, UDP-glucuronosyltransferase 1A1 (Q64550; physiological direction left-to-right; by similarity); Ugt1a8, UDP-glucuronosyltransferase 1A8 (Q64634; physiological direction left-to-right; by similarity)

Literature: PMID:15472229
